Organism: Yersinia intermedia

Sub-pathway: coproporphyrinogen-III from 5-aminolevulinate
Step 2 of 4: Porphobilinogen deaminase, gene hemC, UniProt P30527, EC 2.5.1.61
  4 porphobilinogen + H2O = hydroxymethylbilane + 4 NH4(+) [RHEA:13185]
  Cofactors: dipyrromethane
  Function: Tetrapolymerization of the monopyrrole PBG into the hydroxymethylbilane pre-uroporphyrinogen in several discrete steps.

Pathway: protoporphyrin-IX biosynthesis (porphyrin-containing compound metabolism) in Yersinia intermedia.
